# Ganglioside GA1

SwissLipids class SLM:000501057.
Synonyms: beta-D-galactosyl-(1->3)-N-acetyl-beta-D-galactosaminyl-(1->4)-beta-D-galactosyl-(1->4)-beta-D-glucosyl-(1<->1')-ceramide
Parent class: Ganglioside
Formula: C30H50N2O23R2
SMILES: O[C@H]1[C@H](O[C@@H](O[C@@H]2[C@H]([C@H](O[C@@H]3[C@H](O)[C@H]([C@H](O[C@@H]4[C@H](O[C@@H](OC[C@@H]([C@@H](*)O)NC(=O)*)[C@@H]([C@H]4O)O)CO)O[C@@H]3CO)O)O[C@H](CO)[C@@H]2O)NC(C)=O)[C@@H]([C@H]1O)O)CO
ChEBI: CHEBI:88069
Subclasses: Ganglioside GA1 (d18:1(4E)); Ganglioside GA1(d18:0); Ganglioside GA1(t18:0); Ganglioside GA1(d20:0); Ganglioside GA1(d20:1(4E))
PMIDs: 11368156, 11696012, 14613940, 14967068, 8144500, 8180204, 8375377, 8920913, 9266697